MNXR182653: Digalactosyldiacylglycerol synthase

Reaction: UDP (MNXM1102128) + 1-16:0-2-18:3-digalactosyldiacylglycerol (MNXM13869) = UDP-alpha-D-galactose (MNXM1104754) + 1-(9Z-octadecenoyl)-2-(7Z,10Z,13Z-hexadecatrienoyl)-3-beta-D-galactosyl-sn-glycerol (MNXM9559)
Not balanced or not checked.
Compounds:
- UDP (MNXM1102128; chebi:58223), C9H11N2O12P2, charge -3, SMILES O=C1C=CN([C@@H]2O[C@H](COP(=O)([O-])OP(=O)([O-])[O-])[C@@H](O)[C@H]2O)C(=O)N1
- 1-16:0-2-18:3-digalactosyldiacylglycerol (MNXM13869; metacycM:CPD-8164), C49H86O15, charge 0, SMILES CC/C=C\C/C=C\C/C=C\CCCCCCCC(=O)O[C@H](COC(=O)CCCCCCCCCCCCCCC)CO[C@@H]1O[C@H](CO[C@@H]2O[C@H](CO)[C@H](O)[C@H](O)[C@H]2O)[C@H](O)[C@H](O)[C@H]1O
- UDP-alpha-D-galactose (MNXM1104754; chebi:66914), C15H22N2O17P2, charge -2, SMILES O=C1C=CN([C@@H]2O[C@H](COP(=O)([O-])OP(=O)([O-])O[C@H]3O[C@H](CO)[C@H](O)[C@H](O)[C@H]3O)[C@@H](O)[C@H]2O)C(=O)N1
- 1-(9Z-octadecenoyl)-2-(7Z,10Z,13Z-hexadecatrienoyl)-3-beta-D-galactosyl-sn-glycerol (MNXM9559; chebi:136794), C43H74O10, charge 0, SMILES CC/C=C\C/C=C\C/C=C\CCCCCC(=O)O[C@H](COC(=O)CCCCCCC/C=C\CCCCCCCC)CO[C@@H]1O[C@H](CO)[C@H](O)[C@H](O)[C@H]1O
EC numbers: 2.4.1.241 (digalactosyldiacylglycerol synthase)

The same reaction in each source database:
- ModelSEED rxn38963 (Digalactosyldiacylglycerol synthase; RXN-1225.c.chlamyexp.CPD-8079_CPD-8164): UDP-galactose + 2 H+ + 1-(9Z-octadecenoyl)-2-(7Z,10Z,13Z-hexadecatrienoyl)-3-O-beta-D-galactosyl-sn-glycerol = UDP + 1-16:0-2-18:3-digalactosyldiacylglycerol
